Organism: Homo sapiens

Steps in order:

Step 1: C3a receptor binds anaphylatoxin C3a
Inputs: C3AR1 [plasma membrane] + C3(672-748) [extracellular region]
Outputs: C3AR1:C3a [plasma membrane]
The complement component 3a receptor (C3AR) binds C3a, a 77-amino acid anaphylatoxin generated after proteolytic cleavage of C3 and C5 in response to complement activation. C3a is involved in a variety of inflammatory responses including chemotaxis and activation of granulocytes, mast cells and macrophages (Peng et al. 200, Klos et al. 2009).
Where:
  C3AR1:C3a = complex of C3AR1, C3(672-748)
PMID: 19477527, 8702752, 19601884
Follows, from another pathway: Cleavage of C3 by C3 convertases
Leads to: step 2
Leads on, in another pathway, to: Liganded Gi-activating GPCRs bind inactive heterotrimeric G-protein Gi

Step 2: ATP translocates from cytosol to extracellular space (stimuated by C3AR1:C3a)
Inputs: ATP [cytosol]
Outputs: ATP [extracellular region]
Positive regulators: C3AR1:C3a [plasma membrane]
It has been shown that anaphylatoxin C3a binding to its receptor C3AR1 indirectly activates the proinflammatory cytokine IL1β (Laudisi, 2013 and Asgari, 2013). Asgari et al. suggest a mechanism; after the binding of C3a to C3AR1, ATP release is promoted from the cytosol to the extracellular space through an unknown channel. From here, ATP binding to P2X purinoceptors activates the inflammasome that results in the production of IL1β (Asgari 2013).
PMID: 23878142, 23817414
Leads to: step 3, step 6

Step 3: NTPDase1 hydrolyzes nucleoside triphosphates
Inputs: H2O + NTP
Outputs: Pi + H+ + NDP
Compartment: extracellular region
Enzyme or catalyst: NTPDase1:Ca2+,Mg2+ [plasma membrane], ribonucleoside triphosphate phosphatase activity (EC 3.6.1.15)
NTPDase1 (CD39) is a plasma membrane-bound ectonucleotidase encoded by the ENTPD1 gene that hydrolyzes extracellular NTPs to NMPs, via corresponding NDP intermediates (Lemmens et al. 2000, Kukulski et al. 2005). NTPDase1 is expressed on endothelial cells, smooth muscle cells and most leukocytes. The vascular endothelial NTPDase1 regulates platelet aggregation and thrombosis (Kaczmarek et al. 1996, Enjoyji et al. 1999). In mice, NTPDase1 is expressed at the surface of epidermal dendritic cells (Langerhans cells) and is involved in regulation of immune response to skin irritants (Mizumoto et al. 2002). NTPDase1 expressed in vascular smooth muscle cells regulates vasomotion (Kauffenstein et al. 2010, reviewed by Kukulski et al. 2011). In regulatory T lymphocytes (Tregs) and other leukocytes NTPDase1 regulates inflammatory processes (Deaglio et al. 2007).
Where:
  NTP = nucleoside 5'-triphoshate(4-)
  NDP = nucleoside 5'-diphosphate(3-)
  NTPDase1:Ca2+,Mg2+ = complex of NTPDase1, Ca2+,Mg2+
  NTPDase1 = complex of 2 ENTPD1
  Ca2+,Mg2+ = any of Ca2+, Mg2+
PMID: 11927941, 18404504, 21586362, 10866813, 19640930, 8955160, 17502665, 10470077
Leads to: step 4
Leads on, in another pathway, to: NTPDase1 hydrolyzes nucleoside diphosphates

Step 4: UDP + H2O => UMP + phosphate + H(+)
Inputs: H2O + ADP,GDP,CDP,UDP
Outputs: AMP,GMP,CMP,UMP + Pi + H+
Compartment: extracellular region
Enzyme or catalyst: ENTPD5:Ca2+,Mg2+, nucleoside diphosphate phosphatase activity (EC 3.6.1.6)
NTPDase5 (CD39L4), encoded by the ENTPD5 gene, is an E-NTPDase family member that is secreted to the extracellular space where it hydrolyzes nucleoside diphosphates UDP, GDP, CDP and ADP (listed in the order of preference) to nucleoside monophosphates UMP, GMP, CMP and AMP, respectively. In vitro, NTPDase5 can hydrolyze nucleoside triphosphates GTP, CTP, UTP and ATP to corresponding nucleoside diphosphates but with very low efficiency. NTPDase5 requires Ca2+ or Mg2+ for catalytic activity (Mulero et al. 1999). NTPDase5 is most catalytically active as a monomer, although it can also form disulfide-linked dimers (Mulero et al. 2000).
NTPDase5 may function in the endoplasmic reticulum (ER), where its UDPase activity could contribute to protein glycosylation and folding. NTPDase5 may alleviate ER stress induced by protein overload caused by oncogenic PI3K/AKT signaling in cancer cells. NTPDase5 is over-expressed in tumors with activated AKT and is known as the PCPH oncogene. The underlying mechanism of NTPDase5 over-expression may be AKT-mediated inhibition of FOXO proteins, which are probable transcriptional repressors of the ENTPD5 gene (Fang et al. 2010, Shen et al. 2011).
Where:
  ADP,GDP,CDP,UDP = any of UDP, GDP, CDP, ADP
  AMP,GMP,CMP,UMP = any of UMP, GMP, CMP, AMP
  UMP = uridine 5'-monophosphate(2-)
  GMP = guanosine 5'-monophosphate(2-)
  CMP = cytidine 5'-monophosphate(2-)
  ENTPD5:Ca2+,Mg2+ = complex of Ca2+,Mg2+, ENTPD5
PMID: 21074248, 22169232, 10400613, 11041857
Leads to: step 5

Step 5: NT5E:Zn2+ hydrolyses NMN
Inputs: H2O + NMN
Outputs: NR + Pi
Compartment: extracellular region
Enzyme or catalyst: NT5E:Zn2+ dimer [plasma membrane], 5'-nucleotidase activity (EC 3.1.3.5)
5'-nucleotidase (NT5E, CD73) hydrolyzes beta-nicotinamide D-ribonucleotide (NMN) to yield nicotinamide-beta-riboside (NR) and phosphate, annotated here, as well as catalyzing the hydrolysis of a variety of nucleotide monophosphates (Garavaglia et al. 2012). NT5E is a glycolipid-anchored plasma membrane enzyme (Misumi et al. 1990) that is active in dimeric form and requires one zinc ion per subunit (Zimmermann 1992).
Where:
  NR = N-ribosylnicotinamide
  NT5E:Zn2+ dimer = complex of 2 NT5E, 2 Zn2+
PMID: 2129526, 21933152, 1637327

Step 6: ATP binds P2RX4,7
Inputs: ATP [extracellular region] + P2RX4,7 [plasma membrane]
Outputs: ATP:P2RX4,7 [plasma membrane]
P2X receptors are a family of cation-permeable ligand gated ion channels that open in response to the binding of extracellular adenosine triphosphate (ATP) (Gicquel et al. 2015). All members of the family are thought to be functionally trimeric.
Where:
  P2RX4,7 = any of P2RX4, P2RX7
  ATP:P2RX4,7 = complex of ATP, P2RX4,7
PMID: 26116704, 9606184
Leads to: step 7

Step 7: P2RX4,7 binds itself to form trimeric non-selective cation channels
Inputs: 3 ATP:P2RX4,7
Outputs: ATP:P2X4,7 trimer
Compartment: plasma membrane
At low to intermediate concentrations of extracellular ATP, P2X4 and P2X7 probably function as heterotrimeric, reversible ATP-gated, non-desensitizing cation channels (Markwardt 2007).
Where:
  ATP:P2X4,7 trimer = complex of 3 ATP:P2RX4,7
PMID: 11313357, 18404439

Step 8: ROS oxidize thioredoxin
Inputs: ROS + TXN
Outputs: 2xHC-TXN
Compartment: cytosol
The presence of reactive oxygen species (ROS) leads to the oxidation of thioredoxin and consequent release of TXNIP (Zhou et al. 2010). The source of the ROS is unclear but they are known to be essential for caspase-1 activation (Cruz et al. 2007) and are produced in response to all known NLRP3 activators (Dostert et al. 2008, Zhou et al. 2010). The freed TXNIP binds NLRP3 and is proposed to activate the NLRP3 inflammasome, explaining how ROS can bring about NLRP3 activation.
Where:
  ROS = reactive oxygen species
  2xHC-TXN: with L-cystine (cross-link) at 32
PMID: 20023662, 18403674, 17132626
Leads to: step 9

Step 9: TXNIP is released from oxidized thioredoxin
Inputs: Oxidized thioredoxin:TXNIP
Outputs: 2xHC-TXN + TXNIP
Compartment: cytosol
ROS induce the dissociation of TXNIP from thioredoxin, freeing TXNIP to subsequently bind NLRP3 and bring about activation of the NLRP3 inflammasome (Zhou et al. 2010).
Where:
  Oxidized thioredoxin:TXNIP = complex of 2xHC-TXN, TXNIP
PMID: 20023662
Leads to: step 10

Step 10: TXNIP binds reduced thioredoxin
Inputs: TXN + TXNIP
Outputs: Thioredoxin:TXNIP
Compartment: cytosol
TXNIP interacts with the redox-active domain of thioredoxin (TRX) and is believed to act as an oxidative stress mediator by inhibiting TRX activity or by limiting its bioavailability (Nishiyama et al. 1999, Liyanage et al. 2007).
Where:
  Thioredoxin:TXNIP = complex of TXN, TXNIP
PMID: 10419473, 17603038
Leads to: step 15

Step 11: ASC is recruited via a PYD-PYD interaction
Inputs: NLRP3 elicitors:NLRP3 oligomer + PYCARD
Outputs: NLRP3 elicitors:NLRP3 oligomer:ASC
Compartment: cytosol
NLRP3 interacts with ASC (Manji et al. 2003) via their PYD domains (Dowds et al. 2004). NLRP3 oligomerization leads to PYD domain clustering which is believed to facilitate the interaction of NLRP3 with the PYD domain of ASC (Schroder & Tschopp, 2010).
Where:
  NLRP3 elicitors:NLRP3 oligomer:ASC = complex of NLRP3 elicitors:NLRP3 oligomer, PYCARD
PMID: 11786556, 20303873, 12615073
Follows, from another pathway: NLRP3 oligomerizes via NACHT domains
Leads to: step 23, step 12

Step 12: PYCARD recruits procaspase-1 via CARD
Inputs: CASP1(1-404) + NLRP3 elicitors:NLRP3 oligomer:ASC
Outputs: NLRP3 elicitors:NLRP3 oligomer:ASC:Procaspase-1
Compartment: cytosol
Procaspase-1 is recruited via a CARD-CARD interaction with ASC. This creates procaspase-1 clustering which is believed to stimulate procaspase-1 autocleavage, generating the p10/p20 fragments that assemble into the active capsase-1 tetramer (Schroder & Tschopp, 2010).
Where:
  NLRP3 elicitors:NLRP3 oligomer:ASC:Procaspase-1 = complex of CASP1(1-404), NLRP3 elicitors:NLRP3 oligomer:ASC
PMID: 11967258, 20303873, 12191486
Leads to: step 13

Step 13: CTSG cleaves CASP1(1-404)
Inputs: CASP1(1-404)
Outputs: CASP1(317-404) + CASP1(1-119) + CASP1(120-297) + CASP1(298-316)
Compartment: cytosol
Enzyme or catalyst: CTSG, peptidase activity (EC 3.4)
Caspase 1 is expressed as a precursor that is cleaved to generate the p10 and p20 subunits that subsequently form the active tetramer.
PMID: 8044845
Follows, from another pathway: IPAF binds procaspase-1; dsDNA:AIM2:ASC cluster binds procaspase-1
Leads on, in another pathway, to: Formation of caspase-1 p10/p20 dimer

Step 14: Expression of NLRP3 gene
Inputs: NLRP3 gene [nucleoplasm]
Outputs: NLRP3 [cytosol]
Positive regulators: NFkB Complex [nucleoplasm]
Two signals are required for NLRP3 inflammasome activation. Signal 1, also known as the priming signal, is mediated by microbial ligands recognised by TLRs or cytokines such as TNF-α which activate the NF-κB pathway, leading to upregulation of pro-IL-1β and NLRP3 protein levels (Bauernfeind et al. 2009, Jo et al. 2016). In the absence of TLR agonist 'priming', inflammasome dependent caspase-1 activation is observed but IL-1 beta secretion is minimal. This is primarily because pro-IL1 beta is not expressed in most cells until stimulated by proinflammatory signals such as TNF or LPS that activate NFkappaB. NFkappaB induces expression of pro-IL1beta that can be activated by caspase-1.
Where:
  NFkB Complex = complex of RELA, NFKB1, NFKB2
  NFKB1, NFKB2 = any of NFkB1 p50, NFkB2 p52
PMID: 19570822, 26549800
Leads to: step 15

Step 15: TXNIP binds NLRP3
Inputs: NLRP3 + TXNIP
Outputs: TXNIP:NLRP3
Compartment: cytosol
Inhibitors (-): HMOX1
Thioredoxin-interacting protein (TXNIP) binds NLRP3. Reactive oxygen species (ROS) such as H2O2 increase this interaction, while the ROS inhibitor APDC blocks it (Zhou et al. 2010). This interaction is proposed to activate the NLRP3 inflammasome.
Heme oxygenase (HMOX1), besides its enzymatic activity of the dimeric membrane protein isoform, also occurs as soluble cytosolic protein. It is probably this form that binds to the NACHT domain of NLRP3, suppressing production of epithelial cell-derived cytokines induced by activation of the NLRP3 inflammasome, and protecting airway epithelium in asthma (Lv et al, 2018).
Where:
  TXNIP:NLRP3 = complex of NLRP3, TXNIP
PMID: 20023662
Leads to: step 21
Leads on, in another pathway, to: NLRP3 activation by elicitor proteins

Step 16: Caspase-1 active tetramer formation
Inputs: 2 Caspase-1 p10/p20 dimer
Outputs: Caspase-1 tetramer
Compartment: cytosol
Two p10/p20 dimers associate to form the active tetramer
Where:
  Caspase-1 p10/p20 dimer = complex of CASP1(317-404), CASP1(120-297)
  Caspase-1 tetramer = complex of 2 Caspase-1 p10/p20 dimer
PMID: 8044845
Follows, from another pathway: Formation of caspase-1 p10/p20 dimer
Leads to: step 17
Leads on, in another pathway, to: CASP1 cleaves GSDMD

Step 17: Interleukin-1 family precursors are cleaved by caspase-1
Inputs: Interleukin-1 family propeptides
Outputs: Interleukin-1 family + Interleukin-1 family N-terminal propeptides
Compartment: cytosol
Enzyme or catalyst: Caspase-1 tetramer, cysteine-type endopeptidase activity (EC 3.4.22.-)
Positive regulators: NFkB Complex [nucleoplasm]
Pro-interleukin-1 beta (pro-IL1B) is the primary substrate of caspase-1. IL1B production and processing is stimulated when pathogen-associated molecular patterns (PAMPs) such as bacterial LPS are detected by cells of the innate immune system, and in response to pro-inflammatory cytokines such as TNF. Detection of PAMPs by Toll receptors leads to rapid IL1 transcription/translation and subsequent processing by caspase-1 in macrophages and monocytes. Processing is triggered by the activation of members of the NLR family and their associated inflammasome complexes. IL1B lacks a signal peptide to direct it to the Golgi for subsequent secretion, so the mode of secretion is uncertain. Once secreted, IL1B binds membrane-bound IL1 receptors, followed by recruitment of the IL1 receptor accessory protein to form a high affinity receptor complex. Ligand induced receptor activation induces the intracellular association of a number of cytosolic adapter proteins triggering intracellular signal transduction. This series of steps facilitates the induction of nuclear factor-kappa B (NFkB) and mitogen-activated protein kinase (MAPK) activity, leading to downstream transcription of additional inflammatory cytokines, including IL1B itself. A calpain-like potease has been reported to be important for the processing of pro- IL1A, but much less is known about how IL1A is released from cells and what specific roles it plays in biology.
In the absence of TLR agonist 'priming', inflammasome dependent caspase-1 activation is observed but IL-1 beta secretion is minimal because pro-IL1 beta is not expressed in most cells until stimulated by proinflammatory signals such as TNF or LPS that activate NFkappaB. NFkappaB induces expression of pro-IL1beta but also expression of NLRP3 which may be a limiting component of the NLRP3 inflammasome complex.
Where:
  Interleukin-1 family propeptides = any of pro-IL1B, IL18(1-193), IL1A(1-271)
  Interleukin-1 family = any of IL1B(117-269), IL18(37-193), 2xMyri-IL1A
  2xMyri-IL1A: with N6-myristoyl-L-lysine at 82, N6-myristoyl-L-lysine at 83
  Interleukin-1 family N-terminal propeptides = any of IL1B(1-116), IL18(1-36), IL1A(1-112)
PMID: 1574116, 19570822, 9121587, 12752666, 8999548
Leads to: step 18

Step 18: Interleukin-1 family are secreted
Inputs: Interleukin-1 family [cytosol]
Outputs: Interleukin-1 family [extracellular region]
Positive regulators: GSDMD pore complex [plasma membrane]
Interleukin-1β (IL-1β) lacks signal sequences for compartmentation within the Golgi and classical secretory vesicles, so release of the mature form to extracellular compartments requires nonclassical mechanisms of secretion which are poorly understood (Eder C 2009; Piccioli P & Rubartelli A 2013). Several secretory pathways were proposed involving secretory lysosomes, exosomes, microvesicles, and autophagic vesicles, possibly through a mechanism similar to chaperone-mediated autophagy (CMA) (Andrei C et al. 2004; Ward JR et al. 2010; MacKenzie A et al. 2001; Gudipaty L et al. 2003; Qu Y et al. 2007; Iula L et al. 2018: reviewed by Eder C 2009; Piccioli P & Rubartelli A 2013; Claude-Taupin A et al. 2018). Further, the route of IL-1β secretion was found to be dependent on the type and strength of the inflammatory stimuli (Semino C et al. 2018; Sitia R & Rubartelli A 2018). Thus, in primary human monocytes small trauma or low pathogen load (LPS) activated a pathway involving secretory lysosomes that allows slow release of IL-1β, followed by apoptotic cell death that switches off the inflammatory response (Semino C et al. 2018). Differently, a stronger stimulus (LRZ) resulted in gasdermin D (GSDMD) cleavage with generation of the N-terminal domain that assembles in N-rings with formation of pores through which IL-1β can be externalized: this pathway of secretion is followed by pyroptosis, with membrane ruptures through which DAMPs can leave cells, further amplifying the inflammatory response (Semino C et al. 2018). Caspase-8 and FADD are required for NLRP3 inflammasome activation and IL-1β release (Gurung P et al. 2014, 2016).
Where:
  GSDMD pore complex = complex of 3 GSDMD oligomer:PIPs
  GSDMD oligomer:PIPs = complex of 3 GSDMD(1-275), PIPs
  PIPs = any of PIP3, PIP2, PI4P
  PIP3 = 1-phosphatidyl-1D-myo-inositol 3,4,5-trisphosphate(7-)
  PIP2 = 1-phosphatidyl-1D-myo-inositol 4,5-bisphosphate(5-)
  PI4P = 1-phosphatidyl-1D-myo-inositol 4-phosphate
PMID: 27071119, 20495003, 15192144, 29571971, 12660148, 30352992, 11728343, 24453255, 17641058, 24201029, 19250700
Follows, from another pathway: CASP4 cleaves IL18 at D36; CASP4 cleaves IL1B at D116; CASP5 cleaves IL18 at D36
Leads on, in another pathway, to: IL1B,Myr82K-Myr83K-IL1A:IL1R1; Interleukin-1 receptor type 2 binds Interleukin 1

Step 19: SGT1 binds HSP90
Inputs: HSP90AB1(2-724) + SUGT1
Outputs: SUGT1:HSP90
Compartment: cytosol
The ubiquitin ligase–associated protein SGT1 (SUGT1) has two putative HSP90 binding domains, a tetratricopeptide repeat and a p23-like CHORD and Sgt1 (CS) domain. The CS domain of human SGT1 physically interacts with HSP90. SGT1 and related proteins are believed to recruit heat shock proteins to multiprotein assemblies (Lee et al. 2004).
Where:
  SUGT1:HSP90 = complex of HSP90AB1(2-724), SUGT1
PMID: 14761955
Leads to: step 20

Step 20: SGT1:HSP90 binds inactive NLRP3
Inputs: SUGT1:HSP90 + NLRP3
Outputs: NLRP3:SUGT1:HSP90
Compartment: cytosol
SGT1 and HSP90 bind the NLRP3 (NALP3) LRR domain.
Genetic studies in plants suggest a role for SGT1-HSP90 as co-chaperones of plant resistance (R) proteins, serving to maintain them in an inactive but signaling-competent state. R-protein activation is beleived to lead to dissociation of the SGT1-HSP90 complex. SGT1 and HSP90 are highly conserved, while R proteins are structurally related to mammalian NLRs.
Human SGT1 and HSP90 were found to bind NLRP3 (Mayor et al. 2007). Knockdown of human SGT1 by small interfering RNA or chemical inhibition of HSP90 by geldanamycin abrogated NLRP3 inflammasome activity in human monocytic cell line THP-1 (Mayor et al. 2007). Similarly, NLRP3 inflammasome activation was abrogated in geldanamycin-treated human retinal pigment epithelial (RPE) cells (Piippo N et al. 2018). These data indicate that SGT1 and HSP90 are involved in regulation of NLRP3 inflammasome signaling (Mayor et al. 2007; Piippo N et al. 2018).
Where:
  NLRP3:SUGT1:HSP90 = complex of SUGT1:HSP90, NLRP3
PMID: 17435760, 29712950
Leads to: step 21
Leads on, in another pathway, to: NLRP3 activation by elicitor proteins

Step 21: NLRP3 activation by small molecules
Inputs: NLRP3 elicitor small molecules + NLRP3:SUGT1:HSP90
Outputs: SUGT1:HSP90 + NLRP3 elicitor small molecules:NLRP3
Compartment: cytosol
The NLRP3 inflammasome is activated by a range of stimuli of microbial, endogenous and exogenous origins including several viruses, bacterial pore forming toxins (e.g. Craven et al. 2009), and various irritants that form crystalline or particulate structures (see Cassel et al. 2009). Multiple studies have shown that phagocytosis of particulate elicitors is necessary for activation (e.g. Hornung et al. 2008) but not for the response to ATP, which is mediated by the P2X7 receptor (Kahlenberg & Dubyak, 2004) and appears to involve the pannexin membrane channel (Pellegrin & Suprenenant 2006), which is also involved in the response to nigericin and maitotoxin (Pellegrin & Suprenenant 2007). Direct binding of elicitors to NLRP3 has not been demonstrated and the exact process of activation is unclear, though speculated to involve changes in conformation that make available the NACHT domain for oligomerization (Inohara & Nunez 2001, 2003).
Three overlapping mechanisms are believed to be involved in NLRP3 activation. ATP stimulates the P2X7 ATP-gated ion channel leading to K+ efflux which appears necessary for NLRP3 inflammasome activation (Kahlenberg & Dubyak 2004, Dostert et al. 2008), and is believed to induce formation of pannexin-1 membrane pores. These pores give direct access of NLPR3 agonists to the cytosol. A second mechanism is the endocytosis of crystalline or particulate structures, leading to damaged lysosomes which release their contents (Hornung et al. 2008, Halle et al. 2008). The third element is the generation of reactive oxygen species (ROS) which activate NLRP3, shown to be a critical step for the activation of caspase-1 following ATP stimulation (Cruz et al. 2007). The source of the ROS is unclear.
Where:
  NLRP3 elicitor small molecules = any of HUA, SiO2, Asb
  HUA = hyaluronate
  SiO2 = silicon dioxide
  Asb = asbestos
  NLRP3 elicitor small molecules:NLRP3 = complex of NLRP3 elicitor small molecules, NLRP3
PMID: 17121814, 18280002, 15075209, 19826485, 17036048, 12766759, 20303873, 18604214, 19501527, 11607846, 18604209, 17132626
Follows, from another pathway: P2X7 mediates loss of intracellular K+; P2X7 mediates membrane pores that include pannexin-1
Leads on, in another pathway, to: NLRP3 oligomerizes via NACHT domains

Step 22: PSTPIP1 binds Pyrin
Inputs: PSTPIP1 trimer + Pyrin trimer
Outputs: PSTPIP1 trimer:Pyrin trimer
Compartment: cytosol
Proline-serine-threonine phosphatase-interacting protein 1 (PSTPIP1) is a pyrin-binding protein, involved in regulation of the actin cytoskeleton (Li et al. 1998) and suggested as a regulator of inflammasome activation (Khare et al. 2010). A naturally occurring mutation of PSTPIP1 where Y344 is replaced by F blocks tyrosine phosphorylation and reduces pyrin binding. Mutations of PSTPIP1 that increase pyrin binding are associated with the inflammatory syndrome pyogenic arthritis, pyoderma gangrenosum, and acne (PAPA). Expression of PSTPIP1 with these mutations in THP-11 cells resulted in substantially increased caspase-1 activation and IL-1beta secretion. PSTPIP1 binding to pyrin is believed to promote the unmasking of its PYD domain and enhance interactions with ASC, facilitating ASC oligomerization and caspase-1 recruitment (Yu et al. 2007).
Where:
  PSTPIP1 trimer = complex of 3 PSTPIP1
  Pyrin trimer = complex of 3 MEFV
  PSTPIP1 trimer:Pyrin trimer = complex of PSTPIP1 trimer, Pyrin trimer
PMID: 9857189, 17964261, 14595024, 21083527
Leads to: step 23

Step 23: Pyrin binds ASC
Inputs: 3 PYCARD + Pyrin trimer
Outputs: Pyrin trimer:ASC
Compartment: cytosol
Trimeric pyrin interacts with ASC through its Pyrin domains, leading to oligomerization of ASC. This interaction interferes with the ability of NLRP3 (Cyropyrin) to associate with ASC and thus inhibits inflammasome activation (Chae et al. 2003).
Where:
  Pyrin trimer:ASC = complex of 3 PYCARD, Pyrin trimer
PMID: 17964261, 11498534, 12667444, 12615073

Members (25): C3, C3AR1, CASP1, CTSG, ENTPD1, ENTPD5, GSDMD, HMOX1, HSP90AB1, IL18, IL1A, IL1B, MEFV, NFKB1, NFKB2, NLRP3, NT5E, P2RX4, P2RX7, PSTPIP1, PYCARD, RELA, SUGT1, TXN, TXNIP

These steps make up the pathway: Purinergic signaling in leishmaniasis infection
Reactome R-HSA-9660826; GO: purinergic nucleotide receptor signaling pathway (GO:0035590)

Parent pathway: Cell recruitment (pro-inflammatory response)

The purinoreceptors are divided into inotropic (P2XR) and metabotropic (P2YR) subtypes whose ligands are the nucleotides ATP and UDP respectively (Cekic et al. 2016). The binding of these nucleotides to their receptors on macrophages have been associated with the activation of the inflammasome leading to the subsequent activation of interleukin 1 beta (IL1β) and TNF-α (Cekic et al. 2016 & Figueiredo et al. 2016). The liberation of ATP comes from tissues facing stressful stimuli such as a tissue injury or microorganism infection, amongst others. As a regulatory mechanism, certain enzymes can reduce ATP to Adenosine and a nucleoside can stimulate signalling pathways leading to the synthesis of anti-inflammatory cytokines (Cekic et al. 2016).
The activation of the receptor P2RX7 was shown to lead to the activation of killing mechanisms or cell death programs, ending up in the elimination of microbes such as Leishmania amazonensis, Mycobacterium tuberculosis, Chlamydia psittaci, and Toxoplasma gondii (Coutinho-Silva et al. 2012 & Idzko, 2014).
PMID: 24828189, 26922909, 22634346, 27793266